Model of GAS virulence regulation by environmental pH and SIP
Environmental pH and peptide signaling control virulence of Streptococcus pyogenes via a quorum-sensing pathway. Hackwon Do, et al. Nat Commun. 2019;10:2586. PMC6565748, F7

Model of GAS virulence regulation by environmental pH and SIP. At low-bacterial population density and near-neutral environmental pH (left panel), the deprotonated side chain of H144 destabilizes the intramolecular interactions with Y176, Y182’, and E185’. The weakened interactions at the base of the SIP-binding pocket inhibit high-affinity RopB–SIP interactions resulting in defective RopB–DNA interactions and decreased RopB-dependent transcription activation of SIP and speB. At high-population density (right panel), environmental pH decreases to pH 5.5, resulting in acidification of the GAS cytosol. When the intracellular pH becomes closer to the pKa of histidine (pH ~6.2), the protonated side chain of RopB H144 facilitates the interactions with Y176, Y182’, and E185’. The stabilized intramolecular interactions at acidic pH promote high-affinity RopB–SIP interactions. The high-affinity RopB–DNA interactions and RopB polymerization aided by SIP binding leads to upregulation of SIP expression, which then triggers robust induction of SIP production by a positive feedback mechanism. Finally, SIP-dependent upregulation of speB results in secretion of SpeB zymogen (SpeBZ). The acidified extracellular environment promotes rapid maturation of SpeBZ to SpeBM, and maximal protease activity of SpeBM, facilitating disease progression by cleaving various host and GAS proteins
